# LgoR regulon

Organism: Bacteroides eggerthii DSM 20697
Source: RegPrecise 3
Regulator type: Transcription factor
Regulation mode: repressor
Size: 4 genes in 1 operons
Method: comparative genomics reconstruction; positions are relative to the first gene's start codon

Regulated operons:
- lgoD-lgoL-lgoP-lgaD. Site: TACGTAAACCATTACGTG at -94 (score 6). Genes: lgoD (BACEGG_00150): L-galactose dehydrogenase (EC 1.1.1.316), NAD-dependent; lgoL (BACEGG_00149): L-galactono-1,5-lactone lactonase; lgoP (BACEGG_00148): Predicted L-galactose permease, FucP family; lgaD (BACEGG_00147): L-galactonate dehydrogenase.

Biological process: L-galactose utilization
Effector: L-galactose
Regulator family: LacI
Regulator locus tag: BACEGG_01377
Regulog: LgoR - Bacteroidaceae
